MNXR188129: D-Glucuronate exchange

Reaction: D-glucuronate (MNXM1105765) [side 1] = D-glucuronate (MNXM1105765) [side 2]
Mass and charge balanced. Transport between compartments.
Compounds:
- D-glucuronate (MNXM1105765; chebi:58720), C6H9O7, charge -1, SMILES O=C([O-])[C@H]1OC(O)[C@H](O)[C@@H](O)[C@@H]1O

The same reaction in each source database:
- BiGG EX_glcur_e (D-Glucuronate exchange): D-Glucuronate [model boundary] = D-Glucuronate [extracellular]
- BiGG GLCURter (Glucuronate endoplasmic reticular transport): D-Glucuronate [endoplasmic reticulum] = D-Glucuronate [cytosol]
- BiGG GLCURtex (D-glucuronat transport via diffusion (extracellular to periplasm)): D-Glucuronate [periplasm] = D-Glucuronate [extracellular]
- BiGG GLCURtr (Transport of D-Glucuronate): D-Glucuronate [cytosol] = D-Glucuronate [extracellular]
- ModelSEED rxn08623 (D-glucuronat transport via diffusion (extracellular to periplasm); D-glucuronat transport via diffusion; GLCURtex): Glucuronate [inside] = Glucuronate [outside]
- VMH GLCURter: D-glucuronate [cytosol] => D-glucuronate [endoplasmic reticulum]
- VMH GLCURtex: D-glucuronate [extracellular] => D-glucuronate [periplasm]
- VMH GLCURtr: D-glucuronate [extracellular] => D-glucuronate [cytosol]
